Ortholog: (S)-2-hydroxy-acid oxidase
KEGG ortholog K11517
Symbol: HAO
EC: 1.1.3.15

[Reactions catalysed]
- Glycolate + Oxygen <=> Glyoxylate + Hydrogen peroxide (R00475)

[Pathways]
- Glyoxylate and dicarboxylate metabolism (map00630)
- Metabolic pathways (map01100)
- Biosynthesis of secondary metabolites (map01110)
- Microbial metabolism in diverse environments (map01120)
- Carbon metabolism (map01200)
- Peroxisome (map04146)

[Modules]
- Photorespiration (M00532)

[Functional classification]
- Enzymes > 1. Oxidoreductases > 1.1  Acting on the CH-OH group of donors > 1.1.3  With oxygen as acceptor > 1.1.3.15  (S)-2-hydroxy-acid oxidase

[Genes in model organisms]
- Homo sapiens (human): HAO2, HAO1
- Mus musculus (house mouse): Hao1, Hao2
- Drosophila melanogaster (fruit fly): Hao
- Caenorhabditis elegans (nematode): F41E6.5
- Arabidopsis thaliana (thale cress): HAOX1, HAOX2, GOX2, GOX1, GOX3
- Rattus norvegicus (rat): Hao1, Hao2
- Danio rerio (zebrafish): hao2, hao1
- Oryza sativa japonica (Japanese rice): GLO1, GLO3, GLO5, GLO4

[Cross-references]
- GO: 0003973

[References]
- Jones JM et al. Identification and characterization of HAOX1, HAOX2, and HAOX3, three human peroxisomal 2-hydroxy acid oxidases. J Biol Chem 275:12590-7 (2000) doi:10.1074/jbc.275.17.12590
